Organism: Homo sapiens
Source: DisGeNet, disease

Members (3):
1. SLC30A10, TRHR, TSHB

Category: Secondary hypothyroidism